an N(1)-methyl-2'-deoxyadenosine in double-stranded DNA + 2-oxoglutarate + O2 = a 2'-deoxyadenosine in double-stranded DNA + formaldehyde + succinate + CO2 + H(+)
Rhea reaction RHEA:70443

Left side:
- an N(1)-methyl-2'-deoxyadenosine in double-stranded DNA: GENERIC:14236; reactive part N(1)-methyl-dAMP residue (CHEBI:139096)
- 2-oxoglutarate [2-oxoglutarate(2−)]: CHEBI:16810; formula C5H4O5, charge -2; SMILES O=C([O-])CCC(=O)C(=O)[O-]
- O2 [dioxygen]: CHEBI:15379; formula O2, charge 0; SMILES O=O
Right side:
- a 2'-deoxyadenosine in double-stranded DNA: GENERIC:17897; reactive part dAMP residue (CHEBI:90615)
- formaldehyde: CHEBI:16842; formula CH2O, charge 0; SMILES C=O
- succinate [succinate(2−)]: CHEBI:30031; formula C4H4O4, charge -2; SMILES O=C([O-])CCC(=O)[O-]
- CO2 [carbon dioxide]: CHEBI:16526; formula CO2, charge 0; SMILES O=C=O
- H(+) [hydron]: CHEBI:15378; formula H, charge 1; SMILES [H+]
Reaction SMILES (left to right): *O[C@H]1C[C@H](N2C=NC3=C2N=C[N+](C)=C3N)O[C@@H]1COP(*)(=O)[O-].O=C([O-])CCC(=O)C(=O)[O-].O=O>>*O[C@H]1C[C@H](N2C=NC3=C2N=CN=C3N)O[C@@H]1COP(*)(=O)[O-].[H]C([H])=O.O=C([O-])CCC(=O)[O-].O=C=O.[H+]
Status: approved, chemically balanced.
Gene Ontology function: GO:0035516 broad specificity oxidative DNA demethylase activity
Cross-references: EcoCyc RXN-18737; MetaCyc RXN-18737
Specific form of: a methylated nucleobase within DNA + 2-oxoglutarate + O2 = a nucleobase within DNA + formaldehyde + succinate + CO2 (RHEA:30299)

Enzymes curated in Swiss-Prot (3 proteins, 3 organisms):
- Homo sapiens (Human): ALKBH2, DNA oxidative demethylase ALKBH2 (Q6NS38; physiological direction left-to-right; experimental; PMID:16174769, PMID:18432238, PMID:20714506, PMID:22659876)
- Mus musculus (Mouse): Alkbh2, DNA oxidative demethylase ALKBH2 (Q6P6J4; physiological direction left-to-right; experimental; PMID:16642038)
- Bos taurus (Bovine): ALKBH2, DNA oxidative demethylase ALKBH2 (Q58DM4; physiological direction left-to-right; by similarity)

Literature: PMID:16642038, PMID:20714506, PMID:16174769
